Reaction: NAD+ + H2O + L-Glutamate <-> NADH + H+ + NH3 + 2-Oxoglutarate (SABIO-RK) (part 1 of 2)

Bacillus subtilis: glutamate dehydrogenase (EC 1.4.1.2), rocG (P39633). Source: Molecular properties and enhancement of thermostability by random mutagenesis of glutamate dehydrogenase from Bacillus subtilis (PMID 16244435).
  forward direction; rate law Michaelis-Menten; recombinant; pH 7.7, 37 °C; concentration(L-Glutamate) 0 to 0.02 M, kcat 18.1 s^-1, concentration(NAD+) 0.0001 M, kcat/Km(L-Glutamate) 5.32e+04 M^-1 s^-1, Km(L-Glutamate) 0.00034 M
  forward direction; rate law Michaelis-Menten; recombinant; pH 7.7, 37 °C; concentration(NAD+) 0 to 0.0001 M, Km(NAD+) 8e-05 M, kcat 18.1 s^-1, concentration(L-Glutamate) 0.02 M
  reverse direction; rate law Michaelis-Menten; recombinant; pH 7.3, 37 °C; concentration(2-Oxoglutarate) 0.01 M, concentration(NADH) 0 to 0.0001 M, kcat 342 s^-1, concentration(NH3) 0.1 M, Km(NADH) 7e-05 M, kcat/Km(NADH) 4.89e+06 M^-1 s^-1
  reverse direction
  reverse direction; rate law Michaelis-Menten; recombinant; pH 7.3, 37 °C; kcat/Km(2-Oxoglutarate) 5.35e+05 M^-1 s^-1, concentration(NADH) 0.0001 M, kcat 342 s^-1, concentration(NH3) 0.1 M, Km(2-Oxoglutarate) 0.00065 M, concentration(2-Oxoglutarate) 0 to 0.01 M
  reverse direction; rate law Michaelis-Menten; recombinant; pH 7.3, 37 °C; Km(NH3) 0.0556 M, concentration(NH3) 0 to 0.1 M, concentration(2-Oxoglutarate) 0.01 M, concentration(NADH) 0.0001 M, kcat 342 s^-1
Bos taurus: glutamate dehydrogenase [NAD(P)+] (EC 1.4.1.3).
  forward direction; rate law Mixed inhibition; pH 7.4, 37 °C; Km(L-Glutamate) 0.003609 M, concentration(unknown compound) 0.00625 mg/ml, Vmax 0.05412, concentration(Sulfite) 2.5e-05 M, concentration(L-Glutamate) 0.00031 to 0.0075 M, concentration(NAD+) 0.0015 M
  forward direction; rate law Mixed inhibition; pH 7.4, 37 °C; concentration(NAD+) 0.0015 M, concentration(Sulfite) 5e-05 M, concentration(unknown compound) 0.00625 mg/ml, Vmax 0.04148, concentration(L-Glutamate) 0.00031 to 0.0075 M, Km(L-Glutamate) 0.003851 M
  forward direction; rate law Uncompetitive inhibition; pH 7.4, 37 °C; Km(NAD+) 8.6e-05 M, concentration(NAD+) 6.3e-05 to 0.0015 M, concentration(Sulfite) 2.5e-05 M, Vmax 0.05478, concentration(unknown compound) 0.00625 mg/ml, concentration(L-Glutamate) 0.005 M
  forward direction; rate law Uncompetitive inhibition; pH 7.4, 37 °C; concentration(unknown compound) 0.00625 mg/ml, Km(NAD+) 3.2e-05 M, concentration(Sulfite) 5e-05 M, concentration(NAD+) 6.3e-05 to 0.0015 M, concentration(L-Glutamate) 0.005 M, Vmax 0.02434
  forward direction; rate law Uncompetitive inhibition; pH 7.4, 37 °C; concentration(Sulfite) 0.0001 M, concentration(unknown compound) 0.00625 mg/ml, concentration(L-Glutamate) 0.005 M, Vmax 0.01658, concentration(NAD+) 6.3e-05 to 0.0015 M, Km(NAD+) 2.5e-05 M
Bos taurus: glutamate dehydrogenase [NAD(P)+] (EC 1.4.1.3), GLUD1 (P00366). Source: Glutamate dehydrogenase from liver of euthermic and hibernating Richardson's ground squirrels: evidence for two distinct enzyme forms (PMID 11235914).
  reverse direction; tissue liver; pH 7.5, 37 °C; concentration(NADH) 0.00015 M, concentration(NH3) 0.1 M, concentration(2-Oxoglutarate) 0.0075 M, Km(NH3) 0.0178 ± 0.00015 M, Km(2-Oxoglutarate) 0.0014 ± 0.0001 M
  reverse direction; tissue liver; pH 7.5, 5 °C; Km(NH3) 0.0041 ± 0.00025 M, concentration(2-Oxoglutarate) 0.0075 M, Km(2-Oxoglutarate) 0.0105 ± 0.00032 M, concentration(NADH) 0.00015 M, concentration(NH3) 0.1 M
  forward direction; tissue liver; pH 7.5, 37 °C; Km(L-Glutamate) 0.0026 ± 0.00022 M, concentration(L-Glutamate) 0.05 M, concentration(NADH) 0.0015 M
  forward direction; tissue liver; pH 7.5, 5 °C; Km(L-Glutamate) 0.00047 ± 4e-05 M, concentration(NADH) 0.0015 M, concentration(L-Glutamate) 0.05 M
  forward direction; tissue liver; inhibited by ATP; concentration(NAD+) 0.0015 M, IC50(ATP) 0.00176 ± 0.00015 M, concentration(L-Glutamate) 0.05 M
  forward direction; tissue liver; inhibited by GTP; concentration(NAD+) 0.0015 M, IC50(GTP) 3.7e-05 ± 4e-06 M, concentration(L-Glutamate) 0.05 M
  reverse direction; tissue liver; inhibited by ATP; IC50(ATP) 0.0037 ± 0.00015 M, concentration(NADH) 0.00015 M, concentration(NH3) 0.1 M, concentration(2-Oxoglutarate) 0.0075 M
  reverse direction; tissue liver; inhibited by KCl; concentration(NADH) 0.00015 M, concentration(NH3) 0.1 M, concentration(2-Oxoglutarate) 0.0075 M, IC50(KCl) 0.0294 ± 0.00197 M
  forward direction; tissue liver; activated by ADP; rate law Activation; pH 7.5, 37 °C; concentration(NAD+) 0.0015 M, concentration(L-Glutamate) 0.05 M, Activation constant(ADP) 1.3e-05 ± 1e-05 M
  reverse direction; tissue liver; activated by ADP; rate law Activation; pH 7.5, 37 °C; Activation constant(ADP) 3.5e-05 ± 8.2e-07 M, concentration(2-Oxoglutarate) 0.0075 M, concentration(NH3) 0.1 M, concentration(NADH) 0.00015 M
  reverse direction; tissue liver; activated by Leucine; rate law Activation; pH 7.5, 5 °C; Activation constant(Leucine) 0.000153 ± 1.6e-05 M, concentration(2-Oxoglutarate) 0.0075 M, concentration(NH3) 0.1 M, concentration(NADH) 0.00015 M
  forward direction; tissue liver; inhibited by GTP; IC50(GTP) 0.00016 ± 9e-06 M, concentration(NAD+) 0.0015 M, concentration(L-Glutamate) 0.05 M
  forward direction; tissue liver; inhibited by NaCl; IC50(NaCl) 0.365 ± 0.035 M, concentration(L-Glutamate) 0.05 M, concentration(NAD+) 0.0015 M
  forward direction; tissue liver; inhibited by NaI; concentration(L-Glutamate) 0.05 M, concentration(NAD+) 0.0015 M, IC50(NaI) 0.0411 ± 0.0032 M
  forward direction; tissue liver; inhibited by Potassium nitrate; IC50(Potassium nitrate) 0.00629 ± 0.00044 M, concentration(L-Glutamate) 0.05 M, concentration(NAD+) 0.0015 M
  forward direction; tissue liver; inhibited by KCl; concentration(L-Glutamate) 0.05 M, concentration(NAD+) 0.0015 M, IC50(KCl) 0.0254 ± 0.00197 M
  forward direction; tissue liver; inhibited by Sodium acetate; concentration(L-Glutamate) 0.05 M, IC50(Sodium acetate) 0.353 ± 0.028 M, concentration(NAD+) 0.0015 M
  reverse direction; tissue liver; inhibited by GTP; concentration(NH3) 0.1 M, concentration(NADH) 0.00015 M, IC50(GTP) 0.000143 ± 8.8e-06 M, concentration(2-Oxoglutarate) 0.0075 M
  reverse direction; tissue liver; inhibited by Sodium acetate; concentration(NH3) 0.1 M, concentration(NADH) 0.00015 M, IC50(Sodium acetate) 0.0629 ± 0.0054 M, concentration(2-Oxoglutarate) 0.0075 M
  reverse direction; tissue liver; inhibited by NaI; IC50(NaI) 0.7053 ± 0.047 M, concentration(NH3) 0.1 M, concentration(2-Oxoglutarate) 0.0075 M, concentration(NADH) 0.00015 M
  reverse direction; tissue liver; inhibited by Potassium nitrate; concentration(NH3) 0.1 M, concentration(2-Oxoglutarate) 0.0075 M, IC50(Potassium nitrate) 0.0575 ± 0.00044 M, concentration(NADH) 0.00015 M
  reverse direction; tissue liver; inhibited by NaI; concentration(2-Oxoglutarate) 0.0075 M, concentration(NADH) 0.00015 M, concentration(NH3) 0.1 M, IC50(NaI) 0.0311 ± 0.00174 M
  reverse direction; tissue liver; inhibited by Potassium nitrate; IC50(Potassium nitrate) 0.0403 ± 0.0029 M, concentration(2-Oxoglutarate) 0.0075 M, concentration(NADH) 0.00015 M, concentration(NH3) 0.1 M
  forward direction; tissue liver; activated by AMP; rate law Activation; pH 7.5, 37 °C; concentration(NAD+) 0.0015 M, concentration(L-Glutamate) 0.05 M, Activation constant(AMP) 5.2e-05 ± 0.00044 M
  forward direction; tissue liver; activated by KCl; rate law Activation; pH 7.5, 37 °C; concentration(L-Glutamate) 0.05 M, concentration(NAD+) 0.0015 M, Activation constant(KCl) 0.0101 ± 0.00096 M
  forward direction; tissue liver; activated by Sodium acetate; rate law Activation; pH 7.5, 37 °C; concentration(L-Glutamate) 0.05 M, Activation constant(Sodium acetate) 0.00232 ± 0.00016 M, concentration(NAD+) 0.0015 M
  reverse direction; tissue liver; activated by AMP; rate law Activation; pH 7.5, 37 °C; concentration(NH3) 0.1 M, Activation constant(AMP) 0.000114 ± 3.6e-06 M, concentration(2-Oxoglutarate) 0.0075 M, concentration(NADH) 0.00015 M
  reverse direction; tissue liver; activated by NaCl; rate law Activation; pH 7.5, 37 °C; concentration(NH3) 0.1 M, Activation constant(NaCl) 0.0131 ± 0.00015 M, concentration(NADH) 0.00015 M, concentration(2-Oxoglutarate) 0.0075 M
  reverse direction; tissue liver; activated by Sodium acetate; rate law Activation; pH 7.5, 5 °C; Activation constant(Sodium acetate) 0.00437 ± 0.00039 M, concentration(NH3) 0.1 M, concentration(NADH) 0.00015 M, concentration(2-Oxoglutarate) 0.0075 M
Bos taurus: glutamate dehydrogenase [NAD(P)+] (EC 1.4.1.3), GLUD1 (P00366). Source: A mechanism of sulfite neurotoxicity direct inhibition of glutamate dehydrogenase (PMID 15273247).
  forward direction; tissue liver; pH 7.4, 37 °C; Km(L-Glutamate) 0.000745 M, concentration(unknown compound) 0.00625 mg/ml, Vmax 0.08979, concentration(L-Glutamate) 0.00031 to 0.0075 M, concentration(NAD+) 0.0015 M
  forward direction; tissue liver; inhibited by Sulfite; rate law Mixed inhibition; pH 7.4, 37 °C; concentration(NAD+) 0.0015 M, concentration(L-Glutamate) 0.00031 to 0.0075 M, concentration(Sulfite) 0.0001 M, Km(L-Glutamate) 0.007283 M, Vmax 0.04242, concentration(unknown compound) 0.00625 mg/ml
  forward direction; tissue liver; pH 7.4, 37 °C; concentration(NAD+) 6.3e-05 to 0.0015 M, Vmax 0.1055, concentration(L-Glutamate) 0.005 M, Km(NAD+) 0.000131 M, concentration(unknown compound) 0.00625 mg/ml
Chlamydomonas reinhardtii: glutamate dehydrogenase (EC 1.4.1.2), gdh (Q7XXT3). Source: Purification and properties of three NAD(P)+ isozymes of L-glutamate dehydrogenase of Chlamydomonas reinhardtii (PMID 1540636).
  reverse direction; pH 8.5, 37 °C; concentration(NH3) 0.1 M, Km(2-Oxoglutarate) 0.00036 M, concentration(unknown compound) 0.01 to 0.02 mg/ml, Km(NH3) 0.03 M, concentration(NADH) 0.00023 M, Km(NADH) 7e-05 M, concentration(2-Oxoglutarate) 0.012 M
  reverse direction; pH 8.5, 37 °C; Km(2-Oxoglutarate) 0.00123 M, concentration(2-Oxoglutarate) 0.012 M, Km(NAD+) 0.00014 M, concentration(unknown compound) 0.01 to 0.02 mg/ml, concentration(NADH) 0.00023 M, concentration(NH3) 0.1 M, Km(NH3) 0.013 M
  reverse direction; pH 8.5, 37 °C; Km(2-Oxoglutarate) 0.00059 M, concentration(unknown compound) 0.01 to 0.02 mg/ml, Km(NH3) 0.044 M, concentration(NH3) 0.1 M, concentration(NADH) 0.00023 M, Km(NADH) 9e-05 M, concentration(2-Oxoglutarate) 0.012 M
  forward direction; rate law Hill Cooperativity; pH 9, 37 °C; Hill coefficient(NAD+) 0.8, S_half(NAD+) 0.0002 M, concentration(unknown compound) 0.01 to 0.02 mg/ml, concentration(L-Glutamate) 0.01 M
  forward direction; rate law Hill Cooperativity; pH 9, 37 °C; concentration(L-Glutamate) 0.01 M, Hill coefficient(NAD+) 0.8, concentration(unknown compound) 0.01 to 0.02 mg/ml, S_half(NAD+) 0.00026 M
  forward direction; rate law Hill Cooperativity; pH 9, 37 °C; Hill coefficient(NAD+) 0.8, concentration(L-Glutamate) 0.01 M, concentration(unknown compound) 0.01 to 0.02 mg/ml, S_half(NAD+) 0.00032 M
  forward direction; pH 9, 37 °C; Km(L-Glutamate) 0.00064 M, concentration(unknown compound) 0.01 to 0.02 mg/ml, concentration(NAD+) 0.0007 M
  forward direction; pH 9, 37 °C; Km(L-Glutamate) 0.00352 M, concentration(NAD+) 0.0007 M, concentration(unknown compound) 0.01 to 0.02 mg/ml
  forward direction; pH 9, 37 °C; Km(L-Glutamate) 0.003 M, concentration(NAD+) 0.0007 M, concentration(unknown compound) 0.01 to 0.02 mg/ml
Clostridium symbiosum: glutamate dehydrogenase (EC 1.4.1.2).
  forward direction; rate law Michaelis-Menten; recombinant; pH 7, 25 °C; concentration(NAD+) 0.001 M, kcat/Km(L-Glutamate) 5000 M^-1 s^-1, Km(L-Glutamate) 0.00304 ± 0.00018 M, concentration(L-Glutamate) 0.001 to 0.04 M, kcat 15.2 ± 0.9 s^-1
  forward direction; rate law Michaelis-Menten; recombinant; pH 8, 25 °C; concentration(L-Glutamate) 0.001 to 0.04 M, kcat/Km(L-Glutamate) 4800 M^-1 s^-1, concentration(NAD+) 0.001 M, Km(L-Glutamate) 0.0042 ± 0.0002 M, kcat 20 ± 0.4 s^-1
  reverse direction; rate law Michaelis-Menten; recombinant; pH 7, 25 °C; Km(2-Oxoglutarate) 0.00022 ± 5e-05 M, concentration(NADH) 0.0002 M, kcat/Km(2-Oxoglutarate) 8.14e+05 M^-1 s^-1, kcat 179 ± 2 s^-1, concentration(NH3) 0.2 M
  forward direction; rate law Michaelis-Menten; recombinant; pH 7, 25 °C; Km(NAD+) 0.000113 M, concentration(L-Glutamate) 0.04 M, concentration(NAD+) 8e-05 to 0.0005 M
Dictyostelium discoideum: glutamate dehydrogenase (EC 1.4.1.2), gluD (Q54KB7). Source: The NAD-dependent glutamate dehydrogenase from Dictyostelium discoideum: purification and properties (PMID 1952936).
  reverse direction; pH 7.5, 30 °C; concentration(NADH) 0.0002 M, concentration(NH3) 0.05 M, Km(NH3) 0.0345 ± 0.0027 M, Km(2-Oxoglutarate) 0.00036 ± 3e-05 M, Km(NADH) 1.6e-05 ± 1e-07 M, concentration(2-Oxoglutarate) 0.0025 M
  reverse direction; activated by AMP; pH 7.5, 30 °C; Km(NADH) 7.14e-05 ± 5.5e-06 M, concentration(NADH) 0.0002 M, Km(NH3) 0.0279 ± 0.0036 M, concentration(AMP) 0.0001 M, concentration(2-Oxoglutarate) 0.0025 M, Km(2-Oxoglutarate) 0.0023 ± 0.0001 M, concentration(NH3) 0.05 M
Escherichia coli: glutamate dehydrogenase (EC 1.4.1.2), gdhA (P00370). Source: Structure of NADP(+)-dependent glutamate dehydrogenase from Escherichia coli--reflections on the basis of coenzyme specificity in the family of glutamate dehydrogenases (PMID 23879525).
  forward direction; recombinant; pH 8; concentration(NAD+) 0.003696 to 0.02957 M, kcat/Km(NAD+) 102 M^-1 s^-1, Km(NAD+) 0.02168 ± 0.001633 M, kcat 2.2 ± 0.1 s^-1, concentration(L-Glutamate) 0.1 M
  forward direction
Homo sapiens: glutamate dehydrogenase [NAD(P)+] (EC 1.4.1.3). Source: Histidine 454 plays an important role in polymerization of human glutamate dehydrogenase (PMID 12681501).
  reverse direction; activated by ADP; rate law Michaelis-Menten; recombinant; pH 8, 25 °C; kcat/Km(NADH) 1.284e+06 M^-1 s^-1, concentration(NH3) 0.1 M, Km(NADH) 8.1e-05 M, concentration(2-Oxoglutarate) 0.01 M, concentration(ADP) 0.001 M, kcat 104 s^-1, concentration(NADH) 0 to 0.0001 M
  reverse direction; activated by ADP
  reverse direction; activated by ADP; rate law Michaelis-Menten; recombinant; pH 8, 25 °C; concentration(2-Oxoglutarate) 0 to 0.01 M, kcat/Km(2-Oxoglutarate) 8.3e+04 M^-1 s^-1, Km(2-Oxoglutarate) 0.00125 M, concentration(ADP) 0.001 M, concentration(NADH) 0.0001 M, concentration(NH3) 0.1 M, kcat 104 s^-1
Homo sapiens: glutamate dehydrogenase [NAD(P)+] (EC 1.4.1.3), GLUD1 (P00367). Source: Identification of the GTP binding site of human glutamate dehydrogenase by cassette mutagenesis and photoaffinity labeling (PMID 11600502).
  reverse direction; recombinant; pH 8, 25 °C; Km(NADH) 8.1e-05 ± 1e-06 M, Vmax 1.867e-05 ± 3.333e-07 mol s^-1 g^-1, concentration(NADH) 0 to 0.0001 M, Km(2-Oxoglutarate) 0.00121 ± 3e-05 M, concentration(2-Oxoglutarate) 0 to 0.01 M
  reverse direction
Homo sapiens: glutamate dehydrogenase [NAD(P)+] (EC 1.4.1.3), GLUD1 (P00367). Source: Expression, purification and characterization of human glutamate dehydrogenase (GDH) allosteric regulatory mutations (PMID 11903050).
  reverse direction; activated by ADP
  reverse direction; tissue lymphoblast; activated by ADP
  reverse direction; activated by Leucine
  reverse direction; tissue lymphoblast; activated by Leucine
  reverse direction; inhibited by GTP
  reverse direction; tissue lymphoblast; inhibited by GTP
  reverse direction; inhibited by Diethylstilbestrol
  reverse direction; tissue lymphoblast; inhibited by Diethylstilbestrol
  reverse direction; inhibited by Palmitoyl-CoA
  reverse direction; tissue lymphoblast; inhibited by Palmitoyl-CoA
Homo sapiens: glutamate dehydrogenase [NAD(P)+] (EC 1.4.1.3), GLUD1 (P00367). Source: Importance of glutamate 279 for the coenzyme binding of human glutamate dehydrogenase (PMID 12193607).
  forward direction; activated by ADP; rate law Michaelis-Menten; recombinant; pH 9.5, 25 °C; concentration(L-Glutamate) 0.025 M, concentration(ADP) 0.001 M, Km(NAD+) 0.00071 M, concentration(NAD+) 0 to 0.014 M, kcat 65 s^-1, kcat/Km(NAD+) 9.155e+04 M^-1 s^-1
  forward direction; activated by ADP
  forward direction; activated by ADP; rate law Michaelis-Menten; recombinant; pH 9.5, 25 °C; concentration(ADP) 0.001 M, kcat/Km(L-Glutamate) 1.89e+04 M^-1 s^-1, concentration(L-Glutamate) 0 to 0.025 M, concentration(NAD+) 0.014 M, Km(L-Glutamate) 0.00344 M, kcat 65 s^-1
Homo sapiens: glutamate dehydrogenase [NAD(P)+] (EC 1.4.1.3), GLUD1 (P00367). Source: Important role of Ser443 in different thermal stability of human glutamate dehydrogenase isozymes (PMID 15044002).
  reverse direction; activated by ADP; rate law Michaelis-Menten; recombinant; pH 8, 25 °C; kcat 104 s^-1, concentration(ADP) 0.001 M, concentration(NADH) 0 to 0.0001 M, Km(NADH) 8.1e-05 M, concentration(2-Oxoglutarate) 0.01 M, concentration(NH3) 0.1 M, kcat/Km(NADH) 1.28e+06 M^-1 s^-1
  reverse direction; activated by ADP; rate law Michaelis-Menten; recombinant; pH 8, 25 °C; kcat 104 s^-1, concentration(NADH) 0.0001 M, Km(2-Oxoglutarate) 0.00125 M, concentration(NH3) 0.1 M, concentration(2-Oxoglutarate) 0 to 0.01 M, kcat/Km(2-Oxoglutarate) 8.13e+04 M^-1 s^-1, concentration(ADP) 0.001 M
Homo sapiens: glutamate dehydrogenase [NAD(P)+] (EC 1.4.1.3), GLUD1 (P00367). Source: Reactive amino acid residues involved in glutamate-binding of human glutamate dehydrogenase isozymes (PMID 15194228).
  forward direction; recombinant; pH 9.5, 25 °C; Km(NAD+) 0.00071 ± 8e-05 M, concentration(L-Glutamate) 0.025 M, kcat 65 ± 2 s^-1, concentration(NAD+) 0 to 0.0014 M, kcat/Km(NAD+) 9.15e+04 ± 800 M^-1 s^-1
  forward direction
  forward direction; recombinant; pH 9.5, 25 °C; Km(L-Glutamate) 0.00344 ± 7e-05 M, concentration(NAD+) 0.0014 M, concentration(L-Glutamate) 0 to 0.025 M, kcat/Km(L-Glutamate) 1.89e+04 ± 200 M^-1 s^-1, kcat 65 ± 2 s^-1
Homo sapiens: glutamate dehydrogenase [NAD(P)+] (EC 1.4.1.3), GLUD1 (P00367), GLUD2 (P49448). Source: Cassette mutagenesis and photoaffinity labeling of adenine binding domain of ADP regulatory site within human glutamate dehydrogenase (PMID 12022886).
  reverse direction; activated by ADP
  values for wildtype, pH 8.0, 25.0 °C: Km(NADH) 8e-05 M, Km(2-Oxoglutarate) 0.00125 M
  values for mutant Y187E, pH 8.0, 25.0 °C: Km(NADH) 8.2e-05 M, Km(2-Oxoglutarate) 0.00129 M
  values for mutant Y187G, pH 8.0, 25.0 °C: Km(NADH) 8.5e-05 M, Km(2-Oxoglutarate) 0.00145 M
  values for mutant Y187M, pH 8.0, 25.0 °C: Km(NADH) 8.4e-05 M, Km(2-Oxoglutarate) 0.00131 M
  values for mutant Y187R, pH 8.0, 25.0 °C: Km(NADH) 8.2e-05 M, Km(2-Oxoglutarate) 0.00144 M
  values for mutant Y187S, pH 8.0, 25.0 °C: Km(NADH) 8.8e-05 M, Km(2-Oxoglutarate) 0.00146 M
Homo sapiens: glutamate dehydrogenase [NAD(P)+] (EC 1.4.1.3), GLUD2 (P49448). Source: Important role of Ser443 in different thermal stability of human glutamate dehydrogenase isozymes (PMID 15044002).
  reverse direction; activated by ADP; rate law Michaelis-Menten; recombinant; pH 8, 25 °C; kcat 130 s^-1, concentration(NH3) 0.1 M, kcat/Km(NADH) 1.51e+06 M^-1 s^-1, Km(NADH) 8.6e-05 M, concentration(NADH) 0 to 0.0001 M, concentration(ADP) 0.001 M, concentration(2-Oxoglutarate) 0.01 M
  reverse direction; activated by ADP
  reverse direction; activated by ADP; rate law Michaelis-Menten; recombinant; pH 8, 25 °C; concentration(2-Oxoglutarate) 0 to 0.01 M, concentration(NADH) 0.0001 M, concentration(NH3) 0.1 M, kcat 130 s^-1, kcat/Km(2-Oxoglutarate) 9.35e+04 M^-1 s^-1, concentration(ADP) 0.001 M, Km(2-Oxoglutarate) 0.00139 M
Homo sapiens: glutamate dehydrogenase [NAD(P)+] (EC 1.4.1.3), GLUD2 (P49448). Source: Reactive amino acid residues involved in glutamate-binding of human glutamate dehydrogenase isozymes (PMID 15194228).
  forward direction; recombinant; pH 9.5, 25 °C; kcat/Km(NAD+) 1.407e+05 ± 800 M^-1 s^-1, kcat 83 ± 3 s^-1, concentration(NAD+) 0 to 0.0014 M, concentration(L-Glutamate) 0.025 M, Km(NAD+) 0.00059 ± 6e-05 M
  forward direction
  forward direction; recombinant; pH 9.5, 25 °C; Km(L-Glutamate) 0.00181 ± 8e-05 M, concentration(NAD+) 0.0014 M, concentration(L-Glutamate) 0 to 0.025 M, kcat 83 ± 3 s^-1, kcat/Km(L-Glutamate) 4.59e+04 ± 500 M^-1 s^-1